Arachidonic acid is converted to prostaglandins by action of cyclooxygenase 1 and 2 Cox-1 and Cox-2 enzymes
Role of Modulator of Inflammation Cyclooxygenase-2 in Gammaherpesvirus Mediated Tumorigenesis. Jaya Gandhi, et al. Front Microbiol. 2017;8:538. PMC5368278, F1

Arachidonic acid is converted to prostaglandins by action of cyclooxygenase 1 and 2 Cox-1 and Cox-2 enzymes. Cox-1 is important for maintaining homeostatic functions of body like platelet formation for blood, kidney development and its functions, maintenance of gastric mucosa etc. Cox-2 derived prostaglandin PGE2 is associated with increased inflammation, increased angiogenesis, greater metastatic and proliferative invasion, reduction in apoptosis and formation of immunosuppressive microenvironment. NSAIDs function as cox inhibitors and serve as effective tool against Cox mediated cancer. Aspirin and several other dual acting NSAIDs, which can block both Cox-1 and Cox-2 pathway, have several limitations and side effects associated with them and thus there was a need to develop Cox-2 specific inhibitors. NSAIDs reduce incidences of cancer by increasing apoptosis of tumor tissue, maintaining anti-tumor microenvironment, reducing proliferation and angiogenesis
